# NADH-ubiquinone oxidoreductase chain 6 (gene ND6, UniProt Q85UI9, BMDBP00350)

Organism: Bos taurus
Type: enzyme
General function: Involved in NADH dehydrogenase (ubiquinone) activity
Specific function: Core subunit of the mitochondrial membrane respiratory chain NADH dehydrogenase (Complex I) that is believed to belong to the minimal assembly required for catalysis. Complex I functions in the transfer of electrons from NADH to the respiratory chain. The immediate electron acceptor for the enzyme is believed to be ubiquinone.

## Associated metabolites
Ubiquinol; QH2; NADH; Ubiquinone; Ubiquinol-6